Pathway: chorismate biosynthesis
Organism: Clostridium botulinum (strain Eklund 17B / Type B)

Class: Metabolic intermediate biosynthesis

Sub-pathway: chorismate from D-erythrose 4-phosphate and phosphoenolpyruvate
Step 3 of 7: 3-dehydroquinate dehydratase, gene aroD (CLL_A2227), UniProt B2TQ57, EC 4.2.1.10
  3-dehydroquinate = 3-dehydroshikimate + H2O [RHEA:21096]
  Evidence for the pathway: by sequence model
Step 5 of 7: Shikimate kinase, gene aroK (CLL_A3138), UniProt B2TQ47, EC 2.7.1.71
  shikimate + ATP = 3-phosphoshikimate + ADP + H(+) [RHEA:13121]
  Cofactors: Mg(2+)
  Location: Cytoplasm
  Function: Catalyzes the specific phosphorylation of the 3-hydroxyl group of shikimic acid using ATP as a cosubstrate.
  Evidence for the pathway: by sequence model
Step 6 of 7: 3-phosphoshikimate 1-carboxyvinyltransferase, gene aroA (CLL_A3142), UniProt B2TQ51, EC 2.5.1.19
  3-phosphoshikimate + phosphoenolpyruvate => 5-O-(1-carboxyvinyl)-3-phosphoshikimate + phosphate [RHEA:21256]
  Location: Cytoplasm
  Evidence for the pathway: by sequence model
